MNXR158558: Carnitine O-Palmitoyltransferase

Reaction: (R)-carnitine + (7Z)-octadecenoyl-CoA = CoA + (11Z)-octadecenoylcarnitine
Mass and charge balanced.

The same reaction in each source database:
- BiGG HMR_2669 (Carnitine O-Palmitoyltransferase): Coenzyme A + Octadecenoylcarnitine(11) = L-Carnitine + 7Z-Octadecenoyl Coenzyme A
- BiGG HMR_2671 (Carnitine O-Acetyltransferase): Coenzyme A + Octadecenoylcarnitine(11) = L-Carnitine + 7Z-Octadecenoyl Coenzyme A
